31-bp InDel regulating the formation of sucrose and starch in pollen
Transcriptome Analyses Show Changes in Gene Expression Triggered by a 31-bp InDel within OsSUT3 5′UTR in Rice Panicle. Qiuping Li, et al. Int J Mol Sci. 2023 Jul;24(13). PMC10341534, F7

Pathway of 31-bp InDel regulating the formation of sucrose and starch in pollen. Note: red font indicates up-regulated genes, blue font indicates down-regulated genes
